EBF3 (Homo sapiens): relations recorded in Comparative Toxicogenomics Database
Gene-to-gene relations here were derived automatically, often by joining two papers through a shared chemical. They need not mean that one gene acts on the other.

EBF3 has its expression controlled by BMP4 [PMID 34480604]; EGF [PMID 34480604]; FGF1 [PMID 34480604]; FGF2 [PMID 34480604]; FGF9 [PMID 34480604]; HGF [PMID 34480604]; INHBA [PMID 34480604]; INS [PMID 28628672]; WNT3A [PMID 34480604].
EBF3 has its state changed by ABCB1 [PMID 25728017, 28903495]; ALAD [PMID 16341691, 19515364, 20510440, 28903495, 30025905, 30081045]; ALDH2 [PMID 28212632, 28903495]; BACH1 [PMID 28903495, 36096218]; GCLM [PMID 25728017, 28903495]; GSTT1 [PMID 25728017, 28903495]; HECTD4 [PMID 28212632, 28903495]; MT2A [PMID 22005883, 28903495]; MYL2 [PMID 28212632, 28903495]; SLC11A2 [PMID 25483413, 28903495]; SLC4A7 [PMID 17687451, 28903495]; STIM1 [PMID 24953315, 28903495]; TRPC1 [PMID 24953315, 28903495]; VDR [PMID 19515364, 20692022, 23433214, 28903495].
EBF3 is affected by 3-isobutyl-1-methyl-7H-xanthine [PMID 28628672]; 4,4'-sulfonyldiphenol [PMID 31601247]; Aflatoxin B2 alpha [PMID 30157460]; CHIR 99021 [PMID 34480604]; L-ascorbic acid [PMID 34480604]; L-ascorbic acid 2-phosphate [PMID 34480604]; XAV939 [PMID 34480604]; aflatoxin B1 [PMID 27153756, 30157460]; all-trans-retinoic acid [PMID 33167477]; arotinoid acid [PMID 34480604]; arsenite(3-) [PMID 23974009]; benzo[a]pyrene [PMID 27901495, 30157460]; benzo[e]pyrene [PMID 30157460]; bis(2-ethylhexyl) phthalate [PMID 31163220]; bisphenol A [PMID 28628672, 31601247]; bisphenol F [PMID 28628672]; cortisol [PMID 34480604]; cyclosporin A [PMID 20106945, 33631201]; dexamethasone [PMID 28628672]; doxorubicin [PMID 29803840]; entinostat [PMID 27188386]; fulvestrant [PMID 31601247]; indometacin [PMID 28628672]; lead(0) [PMID 28903495]; methapyrilene [PMID 30157460].
EBF3 is affected by nickel atom [PMID 24768652, 25583101]; valproic acid [PMID 19101580, 25979313, 29154799].